Caption: Stages shown in red correspond to Consensus Recommendations defined in this paper that are of particular relevance to CID trials.
Paper: Effective delivery of Complex Innovative Design (CID) cancer trials—A consensus statement. Sarah P. Blagden, et al. Br J Cancer. 2020 Feb 18;122(4):473-482. PMC7028941, Fig. 1
Pathway figure: Effective delivery of Complex Innovative Design (CID) cancer trials—A consensus statement
